Organism: Mus musculus
Source: iPTMnet
Note: the organism is that of the substrates

Substrates (phosphorylation sites) (2):
- Creb1 (cAMP responsive element binding protein 1): S119 (UniProt); PMID 11970866
- Hdac4 (histone deacetylase 4): S245 (UniProt); S465 (UniProt); PMID 17468767

Enzyme: CaMK4
